Pathway figure: Circular RNA in Brain Tumor Development
Paper: Role of Circular RNA in Brain Tumor Development. Swalih P. Ahmed, et al. Cells. 2022 Jul;11(14):2130. PMC9315629, F3
Candidate Homo sapiens genes, from OCR of the figure and alias matching: CFH, ZNF292, MMP9, NFIX, HIPK3, UBAP2, PARP4, SHKBP1, SOX4, TTBK2

Caption: CircRNAs responsible for upregulation of glioblastoma growth: A schematic representation of the circRNAs involved in the regulation of glioma cell proliferation, migration, and invasion, among other functions. Numerous known circRNAs operate as miRNA sponges, subsequently increasing the amount of expression of the appropriate target genes. These target genes or proteins further influence downstream factors involved in cancer signaling pathways by functioning as transcription factors or regulatory proteins, as well as through other mechanisms. CircRNAs such as hsa-circ-0046701, circ-UBAP2, circ-PARP4, Hsa-circ-0008344, circ-PITX1, circ-ASAP1, circ-MAPK4, circ-TTBK2, circ-0082374, circ- 0001730, circ-0043278, circ-0000177, circ-0000215, circ-0037655, circ-PIP5K1A, circ-SHKBP1, circ-NT5E, hsa-circ-0067934, circ-HIPK3, circ-MMP9, hsa-circ-0012129, circ-ZNF292, circ-CFH, and circ-NFIX are responsible for the up-regulation of glioblastoma growth through different pathways including those of the Mapks, Wnt/β-catenin, TCF12, PI3K/AKT, SOX4/PI3KCA, and Notch. For example, circ-TTBK2 activates the Mapks signaling pathway through miR-217.
